Pathway: N(7)-methylguanine-tRNA biosynthesis
Organism: Shewanella halifaxensis (strain HAW-EB4)

Class: tRNA modification

Member: tRNA (guanine-N(7)-)-methyltransferase, gene trmB (Shal_1155), UniProt B0TJD3, EC 2.1.1.33
  guanosine(46) in tRNA + S-adenosyl-L-methionine = N(7)-methylguanosine(46) in tRNA + S-adenosyl-L-homocysteine [RHEA:42708]
  Evidence for the pathway: by sequence model
